Organism: Mus musculus
Source: PhosphoSitePlus regulatory sites

Modified sites with a known effect (2):
- S134 phosphorylation: AGATNNLsRCNSDES | function: activity, induced; protein degradation | PMID 17502353
- S138 phosphorylation: NNLSRCNsDESNLSE | function: activity, induced; protein degradation | PMID 17502353

Protein: Bcl10 (B cell leukemia/lymphoma 10)
Protein type: Apoptosis; Transcription, coactivator/corepressor; Tumor suppressor
UniProt: Q9Z0H7
